4-(benzodioxan-5-yl)-1-(indan-2-yl)piperazine
Rattus norvegicus, Comparative Toxicogenomics Database, MeSH C079549

Interactions in context:
- [4-(benzodioxan-5-yl)-1-(indan-2-yl)piperazine binds to and results in increased activity of HTR1A] which results in decreased susceptibility to Scopolamine (PMID 10578133)
- N-(2-(4-(2-methoxyphenyl)-1-piperazinyl)ethyl)-N-(2-pyridinyl)cyclohexanecarboxamide inhibits the reaction [[4-(benzodioxan-5-yl)-1-(indan-2-yl)piperazine binds to and results in increased activity of HTR1A] which results in decreased susceptibility to Scopolamine] (PMID 10578133)
- SLC6A4 results in increased susceptibility to 4-(benzodioxan-5-yl)-1-(indan-2-yl)piperazine (PMID 18581099)
